Reaction: O-phospho-L-serine + a tRNACys + ATP = O-Phospho-L-seryl-tRNA(Cys) + diphosphate + AMP
Not balanced or not checked.
Compounds:
- O-phospho-L-serine (MNXM1094062; chebi:57524), C3H6NO6P, charge -2, SMILES [NH3+][C@@H](COP(=O)([O-])[O-])C(=O)[O-]
- a tRNACys (MNXM162355; metacycM:CYS-tRNAs), C28H34N11O21P3*, charge -3, SMILES [*]OP(=O)([O-])OC[C@H]1O[C@@H](N2C=CC(N)=NC2=O)[C@H](O)[C@@H]1OP(=O)([O-])OC[C@H]1O[C@@H](N2C=CC(N)=NC2=O)[C@H](O)[C@@H]1OP(=O)([O-])OC[C@H]1O[C@@H](N2C=NC3=C(N)N=CN=C32)[C@H](O)[C@@H]1O
- ATP (MNXM3; chebi:30616), C10H12N5O13P3, charge -4, SMILES NC1=NC=NC2=C1N=CN2[C@@H]1O[C@H](COP(=O)([O-])OP(=O)([O-])OP(=O)([O-])[O-])[C@@H](O)[C@H]1O
- O-Phospho-L-seryl-tRNA(Cys) (MNXM1137436; sabiorkM:32077)
- diphosphate (MNXM11; chebi:33019), HO7P2, charge -3, SMILES [H]OP(=O)([O-])OP(=O)([O-])[O-]
- AMP (MNXM728294; chebi:456215), C10H12N5O7P, charge -2, SMILES NC1=NC=NC2=C1N=CN2[C@@H]1O[C@H](COP(=O)([O-])[O-])[C@@H](O)[C@H]1O

The same reaction in each source database:
- SABIO-RK: ATP + O-Phospho-L-serine + tRNA(Cys) = Diphosphate + AMP + O-Phospho-L-seryl-tRNA(Cys)

Names: O-phosphoserine--tRNA ligase
EC numbers: 6.1.1.27 (O-phosphoserine--tRNA ligase)
Source identifiers: SABIO-RK 15720
MetaNetX MNXR195109
